Synaptic assembly at neuromuscular junction enabled by gars1 Drer
GO-CAM causal activity model. Organism: Danio rerio.

Activities:
1. activity of gars1 [mutant phenotype: PMID 35356895]
   is causally upstream of or within synaptic assembly at neuromuscular junction [mutant phenotype: PMID 35356895]

2. activity of gars1 [mutant phenotype: PMID 35356895]
   is causally upstream of or within swimming behavior [mutant phenotype: PMID 35356895]

Gene products: gars1